MNXR160263: Phosphatidate phosphatase(18:2(9Z,12Z)/20:5(5Z,8Z,11Z,14Z,17Z))

Reaction: 1,2-Diacyl-sn-glycerol(18:2(9Z,12Z)/20:5(5Z,8Z,11Z,14Z,17Z)) (MNXM1091559) + phosphate (MNXM9) = 1-9,12-octadecadienoyl-2-5,8,11,14,17-eicosapentaenoyl-sn-glycerol-3-phosphate (MNXM1093569) + H2O (WATER)
Not balanced or not checked.
Compounds:
- 1,2-Diacyl-sn-glycerol(18:2(9Z,12Z)/20:5(5Z,8Z,11Z,14Z,17Z)) (MNXM1091559; biggM:12dgr182n6205n3)
- phosphate (MNXM9; chebi:43474), HO4P, charge -2, SMILES [H]OP(=O)([O-])[O-]
- 1-9,12-octadecadienoyl-2-5,8,11,14,17-eicosapentaenoyl-sn-glycerol-3-phosphate (MNXM1093569; biggM:pa182n6205n3)
- H2O (WATER; mnx:WATER), H2O, charge 0, SMILES [H]O[H]

The same reaction in each source database:
- BiGG PAPA_LNA_EPA_c (Phosphatidate phosphatase(18:2(9Z,12Z)/20:5(5Z,8Z,11Z,14Z,17Z))): Phosphate + 1,2-Diacyl-sn-glycerol(18:2(9Z,12Z)/20:5(5Z,8Z,11Z,14Z,17Z)) = H2O H2O + 1-9,12-octadecadienoyl-2-5,8,11,14,17-eicosapentaenoyl-sn-glycerol-3-phosphate
